Organism: Burkholderia mallei (strain NCTC 10247)

Sub-pathway: L-isoleucine from 2-oxobutanoate
Step 2 of 4: Ketol-acid reductoisomerase (NADP(+)), gene ilvC (BMA10247_0398), UniProt A3MI87, EC 1.1.1.86
  (2R)-2,3-dihydroxy-3-methylbutanoate + NADP(+) = (2S)-2-acetolactate + NADPH + H(+) [RHEA:22068]
  (2R,3R)-2,3-dihydroxy-3-methylpentanoate + NADP(+) = (S)-2-ethyl-2-hydroxy-3-oxobutanoate + NADPH + H(+) [RHEA:13493]
  Cofactors: Mg(2+)
  Evidence for the pathway: by sequence model
Step 3 of 4: Dihydroxy-acid dehydratase, gene ilvD (BMA10247_1647), UniProt A3MLQ5, EC 4.2.1.9
  (2R)-2,3-dihydroxy-3-methylbutanoate => 3-methyl-2-oxobutanoate + H2O [RHEA:24809]
  (2R,3R)-2,3-dihydroxy-3-methylpentanoate => (S)-3-methyl-2-oxopentanoate + H2O [RHEA:27694]
  Cofactors: [2Fe-2S] cluster, Mg(2+)
  Function: Functions in the biosynthesis of branched-chain amino acids. Catalyzes the dehydration of (2R,3R)-2,3-dihydroxy-3-methylpentanoate (2,3-dihydroxy-3-methylvalerate) into 2-oxo-3-methylpentanoate (2-oxo-3-methylvalerate) and of (2R)-2,3-dihydroxy-3-methylbutanoate (2,3-dihydroxyisovalerate) into 2-oxo-3-methylbutanoate (2-oxoisovalerate), the penultimate precursor to L-isoleucine and L-valine, respectively.
  Evidence for the pathway: by sequence model

Pathway: L-isoleucine biosynthesis (amino-acid biosynthesis) in Burkholderia mallei (strain NCTC 10247).
